Relations of Homo sapiens STX17-DT in Comparative Toxicogenomics Database, through Pathway Commons

STX17-DT is affected by bisphenol A [PMID 31715268]; nickel atom [PMID 24768652, 25583101]; propanal [PMID 26079696]; rotenone [PMID 29955902]; silicon dioxide [PMID 25895662].